MNXR178585: RXN4KF-54.c

Reaction: 3beta-Hydroxy-9beta-pimara-7,15-dien-19,6beta-olide = momilactone A
Not balanced or not checked.
Compounds:
- 3beta-Hydroxy-9beta-pimara-7,15-dien-19,6beta-olide (MNXM1368804; seedM:cpd28871)
- momilactone A (MNXM733051; chebi:49191), C20H26O3, charge 0, SMILES C=C[C@]1(C)CC[C@@H]2C(=C[C@H]3OC(=O)[C@@]4(C)C(=O)CC[C@@]2(C)[C@@H]34)C1

The same reaction in each source database:
- ModelSEED rxn28868 (RXN4KF-54.c): 3beta-Hydroxy-9beta-pimara-7,15-dien-19,6beta-olide = 2 H+ + momilactone A
